MNXR169786: jasmonoyl-L-amino acid hydrolase

Reaction: (+)-7-isojasmonate + L-isoleucine = L-isoleucine-(+)-7-isojasmonate + H2O
Mass and charge balanced.
Compounds:
- (+)-7-isojasmonate (MNXM5997; chebi:136179), C12H17O3, charge -1, SMILES CC/C=C\C[C@@H]1C(=O)CC[C@@H]1CC(=O)[O-]
- L-isoleucine (MNXM728337; chebi:58045), C6H13NO2, charge 0, SMILES CC[C@H](C)[C@H]([NH3+])C(=O)[O-]
- L-isoleucine-(+)-7-isojasmonate (MNXM9351; chebi:136180), C18H28NO4, charge -1, SMILES CC/C=C\C[C@@H]1C(=O)CC[C@@H]1CC(=O)N[C@H](C(=O)[O-])[C@@H](C)CC
- H2O (WATER; mnx:WATER), H2O, charge 0, SMILES [H]O[H]
EC numbers: 3.5.1.127 (jasmonoyl-L-amino acid hydrolase)

The same reaction in each source database:
- MetaCyc RXN-18484: (+)-7-epi-jasmonoyl-L-isoleucine + H2O => (+)-7-epi-jasmonate + L-isoleucine
- Rhea 52032: L-isoleucine-(+)-7-isojasmonate + H2O = (+)-7-isojasmonate + L-isoleucine
- ModelSEED rxn41644: H2O + (+)-7-iso-JA-L-Ile = L-Isoleucine + (+)-7-Isojasmonic acid
